# PHYHD1
Organism: Homo sapiens
Identifier: Q5SRE7
Protein name: Phytanoyl-CoA dioxygenase domain-containing protein 1

Regulation collected from pathway and interaction resources:
- ATM (Serine-protein kinase ATM) acts on PHYHD1 [SPIKE; PMID 17525332]
- AR (Androgen receptor) regulates transcription of PHYHD1 [HTRIdb; PMID 20610535]

Intercellular roles and location: intracellular